salicylate biosynthesis I (MetaCyc pathway; reactions matched in BKMS-react)

1. chorismate = isochorismate
   enzyme: isochorismate synthase (EC 5.4.4.2) [Escherichia coli K-12 entC, menF; Arabidopsis thaliana ICS1, ICS2; Bacillus subtilis subsp. subtilis str. 168 dhbC, menF]
   note: natural substrates
   ids: KEGG R01717; MetaCyc ISOCHORSYN-RXN; SABIO-RK 1829; BRENDA BR44348
2. isochorismate = salicylate + pyruvate
   enzyme: isochorismate lyase (EC 4.2.99.21); no enzyme assigned
   note: natural substrates
   ids: KEGG R06602; MetaCyc RXN-1981; SABIO-RK 6177; BRENDA BR49395
Gene names in square brackets are Swiss-Prot proteins with that EC number.